Organism: Coxiella burnetii (strain RSA 331 / Henzerling II)

Sub-pathway: riboflavin from 2-hydroxy-3-oxobutyl phosphate and 5-amino-6-(D-ribitylamino)uracil
Step 1 of 2: 6,7-dimethyl-8-ribityllumazine synthase, gene ribH (COXBURSA331_A0763), UniProt A9NCD4, EC 2.5.1.78
  (2S)-2-hydroxy-3-oxobutyl phosphate + 5-amino-6-(D-ribitylamino)uracil = 6,7-dimethyl-8-(1-D-ribityl)lumazine + phosphate + 2 H2O + H(+) [RHEA:26152]
  Function: Catalyzes the formation of 6,7-dimethyl-8-ribityllumazine by condensation of 5-amino-6-(D-ribitylamino)uracil with 3,4-dihydroxy-2-butanone 4-phosphate. This is the penultimate step in the biosynthesis of riboflavin.
  Evidence for the pathway: by sequence model

Pathway: riboflavin biosynthesis (cofactor biosynthesis) in Coxiella burnetii (strain RSA 331 / Henzerling II).
